MNXR199114: ADP-L-glycero-beta-D-manno-heptose:an alpha-Hep-(1->3)-4-O-phospho-alpha-Hep-(1->5)-[alpha-Kdo-(2->4)]-alpha-Kdo-(2->6)-[lipid A] heptoseI 7-alpha-heptosyltransferase

Reaction: ADP-L-glycero-beta-D-manno-heptose (MNXM1108522) + G13208 (MNXM1566059) = G13209 (MNXM1566060) + ADP (MNXM40333)
Not balanced or not checked.
Compounds:
- ADP-L-glycero-beta-D-manno-heptose (MNXM1108522; chebi:61506), C17H25N5O16P2, charge -2, SMILES NC1=C2N=CN([C@@H]3O[C@H](COP(=O)([O-])OP(=O)([O-])O[C@@H]4O[C@H]([C@@H](O)CO)[C@@H](O)[C@H](O)[C@@H]4O)[C@@H](O)[C@H]3O)C2=NC=N1
- G13208 (MNXM1566059; keggG:G13208)
- G13209 (MNXM1566060; keggG:G13209)
- ADP (MNXM40333; chebi:456216), C10H12N5O10P2, charge -3, SMILES NC1=NC=NC2=C1N=CN2[C@@H]1O[C@H](COP(=O)([O-])OP(=O)([O-])[O-])[C@@H](O)[C@H]1O
EC numbers: 2.4.99.25 (lipopolysaccharide heptosyltransferase III)

The same reaction in each source database:
- KEGG R13005 (ADP-L-glycero-beta-D-manno-heptose:an alpha-Hep-(1->3)-4-O-phospho-alpha-Hep-(1->5)-[alpha-Kdo-(2->4)]-alpha-Kdo-(2->6)-[lipid A] heptoseI 7-alpha-heptosyltransferase): ADP-L-glycero-beta-D-manno-heptose + G13208 <=> ADP + G13209
